# Diisopropyl phosphate
KEGG compound C03113

Properties
* Formula: C6H15O4P
* Exact mass: 182.0708
* Mol weight: 182.15

Reactions
* Isoflurophate + H2O <=> Diisopropyl phosphate + Hydrofluoric acid (R01533, EC 3.8.2.2)

Cross-references
* PubChem: 6008
* NIKKAJI: J195.233A
